Ortholog: stomatin-like protein 3
KEGG ortholog K26393
Symbol: STOML3, SLP3

Functional classification
* KEGG Orthology (KO) > Brite Hierarchies > Protein families: signaling and cellular processes > Transporters
* Transporters > Other transporters > Accessory factors involved in transport

Genes in model organisms
* Homo sapiens (human): STOML3
* Mus musculus (house mouse): Stoml3
* Caenorhabditis elegans (nematode): sto-3
* Danio rerio (zebrafish): stoml3b, stoml3a

Cross-references
* TC: 8.A.21.1.3

References
* Poole K et al. Tuning Piezo ion channels to detect molecular-scale movements relevant for fine touch. Nat Commun 5:3520 (2014) PMID:24662763
* Kobayakawa K et al. Stomatin-related olfactory protein, SRO, specifically expressed in the murine olfactory sensory neurons. J Neurosci 22:5931-7 (2002) PMID:12122055
